TPO (thyroid peroxidase)
Signalling relations curated in SPIKE. Organism: Homo sapiens.

- Member of: Growth factors/hotmones (family)
- Upstream: PAX8 regulates (effect not stated) TPO by transcription regulation [Zannini 1992, PMID 1508216]